Organism: Arabidopsis thaliana
Assembly: Heterotetramer

Components:
1. jasmonates (CHEBI:24937), 1 copy
2. zinc(2+) (CHEBI:29105), 3 copies
3. COI1 (Coronatine-insensitive protein 1, UniProt O04197), 1 copy
4. CUL1 (Cullin-1, UniProt Q94AH6), 1 copy
5. ASK13 (SKP1-like protein 13, UniProt Q9M1X5), 1 copy
6. RBX1B (RING-box protein 1b, UniProt Q9M2B0), 1 copy

EC: 2.3.2.27
Evidence: biological system reconstruction evidence based on inference from background scientific knowledge used in manual assertion (ECO:0005547)
References: PMID 21554755, PMID 20927106

Complex: SCF(COI1) ubiquitin ligase complex, variant CUL1-RBX1B-ASK13
Complex Portal accession: CPX-1461
Also called: Cullin-Really Interesting New Gene E3 Ligase 1; SCF-COI1 ubiquitin-ligase complex; CRL1 complex; Cullin-RING Ligase 1 complex; Cullin-RING ubiquitin Ligase 1 complex; Cullin-RING E3 ubiquitin ligase 1

SCF(COI1) is a member of the SCF (Skp1-Cullin-F-box) E3 ubiquitin ligase family, which catalyse the last step of ubiquitination cascade, promoting transfer of ubiquitin from an E2 enzyme to form a covalent bond with a substrate lysine. It perceives jasmonate signal and degrades Jasmonate ZIM Domain (JAZ) proteins, which repress the transcription factor MYC2 (Q39204) that binds to cis-acting elements of jasmonate response genes.

Properties: CUL1 is rigid and elongated and functions as a scaffold in the complex. ASK13 binds to the N-terminal Cullin repeat region 1 of CUL1 (CR1) and acts as an adapter recruiting the F-box protein COI1 which binds jasmonate and the substrate JAZ proteins. RBX1B binds to the C-terminal cullin-homology domain of CUL1 (CH) and recruits the E2 enzyme. N-terminal tri-helical F-box motif of COI1 binds to ASK13 via its C-terminal horseshoe-shaped solenoid domain formed by 18 tandem leucine-rich repeats (LRR). The top surface of the COI1 LRR domain has three long intra-repeat loops (loop-2, loop-12 and loop-14) that are involved in hormone and polypeptide substrate binding. The short Glu200-Val220 sequence of JAZ family protein TIFY10A (Q9LMA8) functions as the JAZ1 degron. Inositol pentakisphosphate functions as a cofactor of COI1 and potentiates jasmonate perception by the complex.

Gene Ontology: SCF ubiquitin ligase complex (GO:0019005); jasmonic acid mediated signaling pathway (GO:0009867); response to jasmonic acid (GO:0009753)